MNXR190934: 3-Dimethylubiquinonol 3-methyltransferase, mitochondrial

Reaction: S-adenosyl-L-homocysteine + ubiquinol-6 = S-adenosyl-L-methionine + 2-Octaprenyl-3-methyl-5-hydroxy-6-methoxy-1,4-benzoquinol (5 repeating units)
Not balanced or not checked.
Compounds:
- S-adenosyl-L-homocysteine (MNXM1102167; chebi:57856), C14H20N6O5S, charge 0, SMILES NC1=NC=NC2=C1N=CN2[C@@H]1O[C@H](CSCC[C@H]([NH3+])C(=O)[O-])[C@@H](O)[C@H]1O
- ubiquinol-6 (MNXM5319; chebi:52970), C39H60O4, charge 0, SMILES COC1=C(O)C(C)=C(C/C=C(\C)CC/C=C(\C)CC/C=C(\C)CC/C=C(\C)CC/C=C(\C)CCC=C(C)C)C(O)=C1OC
- S-adenosyl-L-methionine (MNXM1363767; chebi:59789), C15H23N6O5S, charge 1, SMILES C[S+](CC[C@H]([NH3+])C(=O)[O-])C[C@H]1O[C@@H](N2C=NC3=C2N=CN=C3N)[C@H](O)[C@@H]1O
- 2-Octaprenyl-3-methyl-5-hydroxy-6-methoxy-1,4-benzoquinol (5 repeating units) (MNXM6752; biggM:2omhmbl_5)

The same reaction in each source database:
- BiGG DMQMT6m: S-Adenosyl-L-homocysteine + H+ + Ubiquinol 6 C39H60O4 = S-Adenosyl-L-methionine + 2-Octaprenyl-3-methyl-5-hydroxy-6-methoxy-1,4-benzoquinol (5 repeating units)
- ModelSEED rxn09575 (3-Dimethylubiquinonol 3-methyltransferase, mitochondrial; 3-Dimethylubiquinonol 3-methyltransferase; DMQMT6m): S-Adenosyl-L-methionine + 2-Octaprenyl-3-methyl-5-hydroxy-6-methoxy-1,4-benzoquinol (5 repeating units) = S-Adenosyl-homocysteine + H+ + Ubiquinol-6
